References for The Mitsugumin 23 (MG23) Family (TC 1.A.74)
==========================================================

Matsuda, S., Y. Matsuda, and L. D''Adamio. (2009). BRI3 inhibits amyloid precursor protein processing in a mechanistically distinct manner from its homologue dementia gene BRI2. J. Biol. Chem. 284: 15815-15825.
Reilly-O''Donnell, B., G.B. Robertson, A. Karumbi, C. McIntyre, W. Bal, M. Nishi, H. Takeshima, A.J. Stewart, and S.J. Pitt. (2017). Dysregulated Zn2+ homeostasis impairs cardiac type-2 ryanodine receptor and mitsugumin 23 functions, leading to sarcoplasmic reticulum Ca2+ leakage. J. Biol. Chem. [Epub: Ahead of Print]
Takeshima, H., E. Venturi, and R. Sitsapesan. (2015). New and notable ion-channels in the sarcoplasmic/endoplasmic reticulum: do they support the process of intracellular Ca2+ release? J. Physiol. 593: 3241-3251.
Venturi, E., K. Mio, M. Nishi, T. Ogura, T. Moriya, S.J. Pitt, K. Okuda, S. Kakizawa, R. Sitsapesan, C. Sato, and H. Takeshima. (2011). Mitsugumin 23 forms a massive bowl-shaped assembly and cation-conducting channel. Biochemistry 50: 2623-2632.